# heme oxygenase (staphylobilin-producing)
KEGG ortholog K07145
Symbol: isdG, isdI
EC: 1.14.99.48

Reactions catalysed:
- Heme + 5 Reduced acceptor + 4 Oxygen <=> 5-Oxo-delta-bilirubin + Fe2+ + Formaldehyde + 5 Acceptor + 4 H2O (R10468)
- Heme + 5 Reduced acceptor + 4 Oxygen <=> 15-Oxo-beta-bilirubin + Fe2+ + Formaldehyde + 5 Acceptor + 4 H2O (R10510)

Pathways:
- Porphyrin metabolism (map00860)
- Biosynthesis of secondary metabolites (map01110)

Functional classification:
- Enzymes > 1. Oxidoreductases > 1.14  Acting on paired donors, with incorporation or reduction of molecular oxygen > 1.14.99  Miscellaneous > 1.14.99.48  heme oxygenase (staphylobilin-producing)

Genes in model organisms:
- Bacillus subtilis subsp. subtilis 168: yetG

Cross-references:
- COG: COG2329

References:
- Reniere ML et al. The IsdG-family of haem oxygenases degrades haem to a novel chromophore. Mol Microbiol 75:1529-38 (2010) doi:10.1111/j.1365-2958.2010.07076.x
